A compound

Properties:
  Formula: C28H42O
  Exact mass: 394.3236
  Mol weight: 394.63

Reactions:
  Desmosterol + S-Adenosyl-L-methionine <=> this compound + S-Adenosyl-L-homocysteine (R04763)
  Ergosterol + NADP+ <=> this compound + NADPH + H+ (R05641, EC 1.3.1.71)
  5-Dehydroepisterol + NADPH + H+ + Oxygen <=> this compound + NADP+ + 2 H2O (R07506, EC 1.14.19.41)

Pathways:
  Steroid biosynthesis (map00100)
  Metabolic pathways (map01100)
  Biosynthesis of secondary metabolites (map01110)

Modules:
  Ergocalciferol biosynthesis, FPP => ergosterol/ergocalciferol (M00102)

Classification:
  Lipids > ST  Sterol lipids > ST01 Sterols > ST0103 Ergosterols and C24-methyl derivatives
  Lipids > ST  Sterol lipids > ST03 Secosteroids > ST0301 Vitamin D2 and derivatives

Name of this compound: Ergosta-5,7,22,24(28)-tetraen-3beta-ol
KEGG compound C05440
Also called: Ergosta-5,7,22,24(24(1))-tetraen-3beta-ol; 5,7,22,24(28)-Ergostatetraenol

Cross-references:
  PubChem: 7802
  ChEBI: 18249
  LIPIDMAPS: LMST01031015
  KNApSAcK: C00023764
  J-GLOBAL: J492.623D
